3,5-Dimethoxy-4-hydroxyphenethylamine + S-Adenosyl-L-methionine <=> Mescaline + S-Adenosyl-L-homocysteine
KEGG reaction R13734

## Equation
3,5-Dimethoxy-4-hydroxyphenethylamine + S-Adenosyl-L-methionine <=> Mescaline + S-Adenosyl-L-homocysteine
